Possible Homo sapiens genes, matched automatically to the figure's text: TYK2, STAT1, IRF3, STAT2

Caption: Mechanisms of ISG induction. The pathway activated by IFN-α/β is depicted on the left side of the diagram, leading to formation of the complex known as ISGF3 (phosphorylated STATs 1 and 2 plus IRF-9). The route of virus activation of IRF-3 is shown on the right, leading to a complex containing phosphorylated IRF-3 plus CBP. The induction of ISGs is mediated by either complex; in addition, activated IRF-3 can induce the IFN-β gene, resulting in the production of IFN-β, which can engage the IFN-α/β receptor to activate the pathway leading to the formation of ISGF3.
Paper: Activation of Interferon Response Factor-3 in Human Cells Infected with Herpes Simplex Virus Type 1 or Human Cytomegalovirus. Chris M. Preston, et al. J Virol. 2001 Oct;75(19):8909-8916. PMC114459, F1
Pathway figure: Mechanisms of ISG induction
